alpha-terthienyl
Aedes aegypti, Comparative Toxicogenomics Database, MeSH C019101

Alpha-terthienyl results in decreased activity of protein:
- ACHE (PMID 6509086)

Interactions in context:
- Oxygen deficiency inhibits the reaction [alpha-terthienyl results in decreased activity of ACHE protein] (PMID 6509086)
